mannosylglycerate biosynthesis II (MetaCyc pathway; reactions matched in BKMS-react)

- mannosylglycerate synthase (EC 2.4.1.269): GDP-alpha-D-mannose + D-glycerate = GDP + 2-O-(alpha-D-mannopyranosyl)-D-glycerate
   note: natural substrates
   ids: MetaCyc RXN-8849; BRENDA BR49466
Gene names in square brackets are Swiss-Prot proteins with that EC number.